Type IV secretion system
Bacteria and Archaea, COG database 2024

Orthologous groups:
- VirB11: Type IV secretion system ATPase VirB11/Archaellum biosynthesis ATPase ArlI/FlaI (COG0630; category cell motility, intracellular trafficking, secretion, and vesicular transport; PMID 32416640; PDB 1G6O)
- VirB10: Type IV secretion/DNA transfer system protein VirB10/TraF (COG2948; category intracellular trafficking, secretion, and vesicular transport; PDB 2BHV)
- VirB4: Type IV secretion system ATPase VirB4 (COG3451; category intracellular trafficking, secretion, and vesicular transport)
- VirB9: Type IV secretion/DNA transfer system protein VirB9/TraO/TrbG/CagX (COG3504; category intracellular trafficking, secretion, and vesicular transport)
- VirD4: Type IV secretion/DNA transfer system ATPase VirD4/TraG/TraD (COG3505; category intracellular trafficking, secretion, and vesicular transport; PMID 19946141; PDB 1GL6)
- TrbF: Type IV secretion/DNA transfer system protein TrbF, VirB8/TrbF family (COG3701; category intracellular trafficking, secretion, and vesicular transport)
- VirB3: Type IV secretion system core protein VirB3 (COG3702; category intracellular trafficking, secretion, and vesicular transport)
- VirB6: Type IV secretion/DNA transfer system core protein VirB6, VirB6//TrbL family (COG3704; category intracellular trafficking, secretion, and vesicular transport)
- VirB8: Type IV secretion/DNA transfer system core protein VirB8 (COG3736; category intracellular trafficking, secretion, and vesicular transport; PMID 11371528; PDB 2BHM)
- VirB2: Type IV secretion/DNA transfer system pilin VirB2/TrbC (COG3838; category intracellular trafficking, secretion, and vesicular transport; PDB 8EXH)
- VirD2: Type IV secretion/DNA transfer system DNA endonuclease (relaxase) VirD2 (COG3843; category intracellular trafficking, secretion, and vesicular transport; PDB 4BQK)
- TrbL: Type IV secretion/DNA transfer system protein TrbL, VirB6//TrbL family (COG3846; category intracellular trafficking, secretion, and vesicular transport)
- VirJ: Type IV secretion/DNA transfer system protein VirJ (COG3946; category intracellular trafficking, secretion, and vesicular transport)
- TraF: Type IV secretion/DNA transfer system protease TraF (COG4959; category intracellular trafficking, secretion, and vesicular transport; PDB 1B12)
- TrbD: Type IV secretion/DNA transfer system protein TrbD, VirB3/TrbD family (COG5268; category intracellular trafficking, secretion, and vesicular transport)
- VirB1: Type IV secretion system lytic transglycosylase VirB1 (COG6031; category intracellular trafficking, secretion, and vesicular transport; PMID 9023203, 17631630)
- VirB5: Type IV secretion system pilus tip protein VirB5 (COG6032; category intracellular trafficking, secretion, and vesicular transport; PMID 14673074, 22028781)
- VirB7: Type IV secretion system outer membrane lipoprotein VirB7/TraN (COG6033; category intracellular trafficking, secretion, and vesicular transport; PMID 12700266, 27594685)
